Pathway: selenocysteinyl-tRNA(Sec) biosynthesis
Organism: Actinobacillus pleuropneumoniae serotype 3 (strain JL03)

Class: Aminoacyl-tRNA biosynthesis

Sub-pathway: L-seryl-tRNA(Sec) from L-serine and tRNA(Sec)
Step 1 of 1: Serine--tRNA ligase, gene serS (APJL_0880), UniProt B0BPF3, EC 6.1.1.11
  tRNA(Ser) + L-serine + ATP = L-seryl-tRNA(Ser) + AMP + diphosphate + H(+) [RHEA:12292]
  tRNA(Sec) + L-serine + ATP = L-seryl-tRNA(Sec) + AMP + diphosphate + H(+) [RHEA:42580]
  Location: Cytoplasm
  Function: Catalyzes the attachment of serine to tRNA(Ser). Is also able to aminoacylate tRNA(Sec) with serine, to form the misacylated tRNA L-seryl-tRNA(Sec), which will be further converted into selenocysteinyl-tRNA(Sec).
  Evidence for the pathway: by sequence model
